HINT2: innate immunity interactions
Curated in InnateDB. Organism: Homo sapiens.

APP physically associates with HINT2 (physical association). protein array, PMID 21832049